EC 5.1.3.34: monoglucosyldiacylglycerol epimerase (BRENDA)
Reaction: a 1,2-diacyl-3-O-(beta-D-glucopyranosyl)-sn-glycerol = a 1,2-diacyl-3-O-(beta-D-galactopyranosyl)-sn-glycerol
Class: Isomerases > Racemases and epimerases > Acting on carbohydrates and derivatives
Synonyms: GlcDG epimerase, glucolipid epimerase, mgdE, MgdE protein
MetaCyc pathways: galactolipid biosynthesis II

Protein in Synechocystis sp.: MgdE (P74167) (strain GT-S, gene mgdE) [Sato 2015]; MgdE (P74167) (gene mgdE) [Awai 2014]
Natural substrates and products in Synechocystis sp.: a 1,2-diacyl-3-O-(beta-D-glucopyranosyl)-sn-glycerol <=> a 1,2-diacyl-3-O-(beta-D-galactopyranosyl)-sn-glycerol [Sato 2015, Awai 2014]; Synechocystis sp. PCC 6803 contains 34:1 monoglucosyldiacylglycerol, and 34:2 and 34:3 monogalactosyldiacylglycerol as major components, NMR analysis, overview [Sato 2015]
Function in Synechocystis sp.: evolution (the MgdE protein is a member of NAD-dependent oxidoreductases. Mechanisms of monogalactosyldiacylglycerol synthesis in cyanobacteria, overview) [Sato 2015]; metabolism (all the analyzed cyanobacteria contain monoglucosyldiacylglycerol, which is converted to monogalactosyldiacylglycerol, and suggest that an alternative epimerase is required for monogalactosyldiacylglycerol synthesis in these cyanobacteria) [Sato 2015]; monogalactosyldiacylglycerol is ubiquitous in the photosynthetic membranes of cyanobacteria and chloroplasts. It is synthesized by galactosylation of diacylglycerol in the chloroplasts, whereas it is produced by epimerization of monoglucosyldiacylglycerol in at least several cyanobacteria [Sato 2015]; evolution (the MgdE protein contains a fatty acid hydroxylase domain and a Rossmann-fold domain and belongs to the short-chain dehydrogenase/reductase family of proteins. The Rossmann fold functions as an oxidoreductase domain. In some cyanobacteria, such as Prochlorococcus, MgdE lacks the hydroxylase domain) [Awai 2014]; malfunction (knockout mutants of mgdE in Synechocystis sp. PCC 6803 lack both monogalactosyldiacylglycerol and digalactosyldiacylglycerol and accumulated monoglucosyldiacylglycerol. The mutants possess thylakoid membranes and show normal maximal photosynthetic activity, albeit with reduced utilization of light energy. Cyanobacterial mutants in which the gene is disrupted still grow photosynthetically, indicating that galactolipids are not essential for either oxygenic photosynthesis or the development of the thylakoid membrane structure. Phenotype, overview) [Awai 2014]; metabolism (in cyanobacteria, monogalactosyldiacylglycerol is synthesized via monoglucosyldiacylglycerol. The galactolipids monogalactosyldiacylglycerol and digalactosyldiacylglycerol dominate the thylakoid membranes of the oxygenic photosynthetic organisms, both types of galactolipids are bound in the interior of photosystem complexes) [Awai 2014]; physiological function (the enzyme is required for synthesis of monogalactosyldiacylglycerol, which is used as functional component of thylakoid membranes. But oxygenic photosynthesis is not absolutely dependent on galactolipids) [Awai 2014]
Variants in Synechocystis sp.: generation of mgdE gene disruption mutants, disruption of the gene for the glucolipid epimerase (mgdE) in the monogalactosyldiacylglycerol (MGDG) synthase gene 1 (MGD1) background. The DELTAmgdE mutants retain about 70% of the chlorophyll content of the wild-type, no galactose moiety is detected in the deletion mutant by GC-MS analysis, confirming that monogalactosyldiacylglycerol comprise less than 0.4% of total membrane lipids. The mutants contain normal-looking thylakoid membranes. TLC analysis of lipids in the wild-type and DELTAmgdE cells of Synechocystis sp. PCC 6803 expressing GST-MGD1 [Awai 2014]
Cloning in Synechocystis sp.: gene mgdE, sequence comparisons, recombinant expression in wild-type Synechocystis sp. PCC 6803 or the strain overexpressing CsMGD1 under the control of the light-inducible psbA promoter [Awai 2014]
Names used in Synechocystis sp.: MgdE protein [Sato 2015]; GlcDG epimerase [Awai 2014]; glucolipid epimerase [Awai 2014]; mgdE [Awai 2014]

Protein in Prochlorococcus marinus: PMM0478 (Q7V2J8) (gene mgdE) [Sato 2015, Awai 2014]
Natural substrates and products in Prochlorococcus marinus: a 1,2-diacyl-3-O-(beta-D-glucopyranosyl)-sn-glycerol <=> a 1,2-diacyl-3-O-(beta-D-galactopyranosyl)-sn-glycerol [Sato 2015, Awai 2014]; Prochlorococcus marinus contains C30 (combination of C14 and C16 fatty acids) and C28 (two C14 fatty acids) molecular species. Monoglucosyldiacylglycerol consists of 30:1 and 30:2, whereas MGDG consists mainly of 30:2, NMR analysis, overview [Sato 2015]
Function in Prochlorococcus marinus: evolution (the MgdE protein is a member of NAD-dependent oxidoreductases. Mechanisms of monogalactosyldiacylglycerol synthesis in cyanobacteria, overview) [Sato 2015]; metabolism (all the analyzed cyanobacteria contain monoglucosyldiacylglycerol, which is converted to monogalactosyldiacylglycerol, and suggest that an alternative epimerase is required for monogalactosyldiacylglycerol synthesis in these cyanobacteria) [Sato 2015]; monogalactosyldiacylglycerol is ubiquitous in the photosynthetic membranes of cyanobacteria and chloroplasts. It is synthesized by galactosylation of diacylglycerol in the chloroplasts, whereas it is produced by epimerization of monoglucosyldiacylglycerol in at least several cyanobacteria. The N-terminal fatty acid hydroxylase domain is lacking in the MgdE protein of Prochlorococcus marinus. The monoglucosyldiacylglycerol level is very low in Prochlorococcus marinus, but it is about 1/50 of that of monogalactosyldiacylglycerol in most cyanobacteria [Sato 2015]; evolution (the MgdE protein contains a fatty acid hydroxylase domain and a Rossmann-fold domain and belongs to the short-chain dehydrogenase/reductase family of proteins. The Rossmann fold functions as an oxidoreductase domain. In some cyanobacteria, such as Prochlorococcus, MgdE lacks the hydroxylase domain) [Awai 2014]; physiological function (the enzyme is required for synthesis of monogalactosyldiacylglycerol, which is used as functional component of thylakoid membranes. But oxygenic photosynthesis is not absolutely dependent on galactolipids) [Awai 2014]
Cloning in Prochlorococcus marinus: gene mgdE, recombinant expression in Escherichia coli strain BL21 (DE3), co-expression with Prochlorococcus marinus gene mgdA, the transformed Escherichia coli cells are temperature-sensitive and do not accumulate neither monogalactosyldiacylglycerol nor digalactosyldiacylglycerol when grown at 37°C [Awai 2014]
Names used in Prochlorococcus marinus: MgdE protein [Sato 2015]; GlcDG epimerase [Awai 2014]; glucolipid epimerase [Awai 2014]; mgdE (genename) [Awai 2014]

Protein in Trichormus variabilis: Ava_3742 (Q3M6N9) (strain ATCC 29413; gene mgdE) [Sato 2015]
Natural substrates and products in Trichormus variabilis: a 1,2-diacyl-3-O-(beta-D-glucopyranosyl)-sn-glycerol <=> a 1,2-diacyl-3-O-(beta-D-galactopyranosyl)-sn-glycerol [Sato 2015]; monoglucosyldiacylglycerol from Anabaena variabilis M3 consists of 34:1, 34:2 and 34:3 molecular species, whereas 34:2, 34:3 and 34:4 are major components in monogalactosyldiacylglycerol from the same cyanobacterium. Namely, 34:1 corresponds to 18:1/16:0 (sn-1/sn-2), 34:2 corresponds to 18:1/16:1 and 18:2/16:0, 34:3 corresponds to 18:2/16:1 and 18:3/16:0, and 34:4 corresponds to 18:3/16:1. In contrast, monoglucosyldiacylglycerol contains few molecular species bearing 16:1 at the sn-2 position, NMR analysis, overview [Sato 2015]
Function in Trichormus variabilis: evolution (the MgdE protein is a member of NAD-dependent oxidoreductases. Mechanisms of monogalactosyldiacylglycerol synthesis in cyanobacteria, overview) [Sato 2015]; metabolism (all the analyzed cyanobacteria contain monoglucosyldiacylglycerol, which is converted to monogalactosyldiacylglycerol, and suggest that an alternative epimerase is required for monogalactosyldiacylglycerol synthesis in these cyanobacteria) [Sato 2015]; monogalactosyldiacylglycerol is ubiquitous in the photosynthetic membranes of cyanobacteria and chloroplasts. It is synthesized by galactosylation of diacylglycerol in the chloroplasts, whereas it is produced by epimerization of monoglucosyldiacylglycerol in at least several cyanobacteria [Sato 2015]
Names used in Trichormus variabilis: MgdE protein [Sato 2015]

Protein in Prochlorococcus marinus CCMP 1986: PMM0478 (Q7V2J8) (gene mgdE) [Sato 2015]
Natural substrates and products in Prochlorococcus marinus CCMP 1986: a 1,2-diacyl-3-O-(beta-D-glucopyranosyl)-sn-glycerol <=> a 1,2-diacyl-3-O-(beta-D-galactopyranosyl)-sn-glycerol [Sato 2015]; Prochlorococcus marinus contains C30 (combination of C14 and C16 fatty acids) and C28 (two C14 fatty acids) molecular species. Monoglucosyldiacylglycerol consists of 30:1 and 30:2, whereas MGDG consists mainly of 30:2, NMR analysis, overview [Sato 2015]

Protein in Trichormus variabilis M3: Ava_3742 (Q3M6N9) (strain ATCC 29413; gene mgdE) [Sato 2015]
Natural substrates and products in Trichormus variabilis M3: a 1,2-diacyl-3-O-(beta-D-glucopyranosyl)-sn-glycerol <=> a 1,2-diacyl-3-O-(beta-D-galactopyranosyl)-sn-glycerol [Sato 2015]; monoglucosyldiacylglycerol from Anabaena variabilis M3 consists of 34:1, 34:2 and 34:3 molecular species, whereas 34:2, 34:3 and 34:4 are major components in monogalactosyldiacylglycerol from the same cyanobacterium. Namely, 34:1 corresponds to 18:1/16:0 (sn-1/sn-2), 34:2 corresponds to 18:1/16:1 and 18:2/16:0, 34:3 corresponds to 18:2/16:1 and 18:3/16:0, and 34:4 corresponds to 18:3/16:1. In contrast, monoglucosyldiacylglycerol contains few molecular species bearing 16:1 at the sn-2 position, NMR analysis, overview [Sato 2015]

Protein in Prochlorococcus marinus MED4: PMM0478 (Q7V2J8) (gene mgdE) [Awai 2014]
Natural substrates and products in Prochlorococcus marinus MED4: a 1,2-diacyl-3-O-(beta-D-glucopyranosyl)-sn-glycerol <=> a 1,2-diacyl-3-O-(beta-D-galactopyranosyl)-sn-glycerol [Awai 2014]

Protein in no activity in Acaryochloris marina / no activity in Acaryochloris marina MBIC11017 / no activity in Gloeobacter violaceus PCC7421 / no activity in Thermosynechococcus elongatus BP1: studied in [Sato 2015]

Protein in no activity in Gloeobacter violaceus / no activity in Thermosynechococcus elongatus: studied in [Sato 2015, Awai 2014]

References:
[Sato 2015] Sato, N. Is monoglucosyldiacylglycerol a precursor to monogalactosyldiacylglycerol in all cyanobacteria? (2015), Plant Cell Physiol., 56, 1890-1899.
[Awai 2014] Awai, K.; Ohta, H.; Sato, N. Oxygenic photosynthesis without galactolipids (2014), Proc. Natl. Acad. Sci. USA, 111, 13571-13575.